A biochemical reaction

Equation:
6 CO2 + 6 H2O <=> alpha-D-Glucose + 6 Oxygen

Compounds:
* H2O (C00001, H2O)
* Oxygen (C00007, O2)
* CO2 (C00011, CO2)
* alpha-D-Glucose (C00267, C6H12O6)

Name of this reaction: oxygenic photosynthesis
KEGG reaction R13204

Comment:
* Defined by: 6 R09503 + 12 R03817 + 24 R09542 + 12 R01195 + 18 R00086 + 6 R01523 + 6 R00024 + 12 R01512 + 12 R01063 + 5 R01015 + 3 R01068 + 3 R00762 + 2 R01067 + 2 R01829 + 2 R01845 + 2 R01641 + 2 R01056 + 4 R01529 + R13199 + R01788
